Pathway figure: The RB tumour suppressor pathway in oxidative stress responses in the haematopoietic system
Paper: The role of the RB tumour suppressor pathway in oxidative stress responses in the haematopoietic system. Kay F. Macleod. Nat Rev Cancer. ;8(10):769-781. PMC2989879, F2
Text mining of the figure suggests these Homo sapiens genes: ATM, PTEN, CTNNB1, CITED2, MT-CO2

Caption: Activation of Foxos in response to oxidative stress is mediated by reactive oxygen species (ROS)-activated kinases, such as JUN N-terminal kinase (JNK) and by the ROS-induced interaction of β-catenin with Foxos. Active Foxos suppress cellular ROS levels through transcriptional induction of antioxidant genes, such as catalase and superoxide dismutase 2 (REF. ). In addition to regulation of ROS levels, Foxos modulate both proliferation and cell death, in response to incoming signals, such as those mediated through PTEN and Akt. Among key cell cycle regulatory targets of Foxos are the cyclin-dependent kinase (Cdk) inhibitors p21 and p27, which are positively regulated by Foxos, and D-type cyclins, which are negatively regulated. RB is a downstream effector of both these sets of Foxo target genes. Foxo transcription factors also regulate the expression of the transcriptional co-activator CITED2 (REF. ), which modulates BMI1 levels, feeding into regulation of the RB pathway through repression of INK4A. Foxos may also influence RB activity through effects on ROS-dependent activation of p38 mitogen-activated protein kinase, which induces transcription of INK4A through Ets transcription factors. In addition, p38 promotes cyclooxygenase 2 (COX2) expression, which induces RB-dependent cell cycle arrest mediated through transforming growth factor β (TGFβ) or INK4A. Interestingly, E2f activity feeds back to induce expression of ASK1, which modulates p38MAPK activity by ROS. Direct interaction of FOXO3A with ataxia telangiectasia mutated (ATM) has been reported to promote the cellular response to DNA double-strand breaks, and loss of Foxo or ATM leads to increased DNA damage and ROS in cells. The mechanism by which DNA damage induces ROS is not clear but may be mediated by increased activity of poly(ADP)-ribose polymerase 1 (PARP1), which depletes NAD+ and inhibits the pentose phosphate pathway,.
